Schematic diagraming central role of pyruvate in glycolytic, citric acid cycle (CAC), and accessory pathways
Pyruvate modifies metabolic flux and nutrient sensing during extracorporeal membrane oxygenation in an immature swine model. Dolena R. Ledee, et al. Am J Physiol Heart Circ Physiol. 2015 Jul 1;309(1):H137-H146. PMC4491517, Fig. 1

Schematic diagraming central role of pyruvate in glycolytic, citric acid cycle (CAC), and accessory pathways. PPP, pentose phosphate pathway; OGT, O-GlcNAc transferase; LDH, lactate dehydrogenase; PDH, pyruvate dehydrogenase; CPT1, carnitine palmitoyltransferase; PC, pyruvate carboxylase; ALT, alanine transaminase; OAA, oxaloacetate; HBP, hexosamine biosynthetic pathway; mTOR, mammalian target of rapamycin; TSC1/2, tuberous sclerosis complex; ACC, acetyl CoA carboxylase; AMPK, AMP activated protein kinase; AKT, serine/threonine kinase; Glut4, glucose transporter 4.

Possible Homo sapiens genes, matched automatically to the figure's text: CD36, OGT, TBC1D1, PC, TSC2, TSC1, MTOR
